Mecp2 (methyl CpG binding protein 2)
Mus musculus, PhosphoSitePlus regulatory sites

Protein type: Transcription, coactivator/corepressor
UniProt: Q9Z2D6

Modified sites with a known effect (11):
- S80 phosphorylation: AVPEASAsPKQRRSI | function: activity, induced | process: apoptosis, altered; chromatin organization, altered; cell growth, induced; transcription, induced; transcription, altered | note: HSC activation induced;  HSC proliferation and collagen expression;  Regulation of Liver fibrosis | PMID 19225110; 19820693; 31352003
- S86 phosphorylation: ASPKQRRsIIRDRGP | process: neural plasticity | PMID 37871205
- R106 methylation: TLPEGWTrKLKQRKS | function: intracellular localization | process: chromatin organization, altered | PMID 36172281
- Y120 phosphorylation: SGRSAGKyDVYLINP | domain MBD | function: intracellular localization | process: cell cycle regulation; cell motility, inhibited | note: localized to the centrosome, colocalized with gamma-tubuliin and pericentrin | PMID 25527496
- T158 phosphorylation: DPNDFDFtVTGRGSP | domain MBD | function: sumoylation; phosphorylation | process: transcription, induced | note: decrease GSK3 beta phosphoryation; inhibition of locomotor activity;  Bdnf mRNA expression level increased | PMID 31974426
- S164 phosphorylation: FTVTGRGsPSRREQK | function: molecular association, regulation; intracellular localization | process: cell differentiation, altered | other binding: DNA (disrupted) | note: accumulation at heterochromatic foci, P-S164 MeCP2 shows altered nucleosome binding, neuronal dendritic branching and nuclear size | PMID 27323888
- K223 sumoylation: SPGKLVVkMPFQASP | function: molecular association, regulation | process: neural plasticity; transcription, inhibited | protein binding: HDAC1 (induced); HDAC2 (induced) | PMID 24188180
- S274 phosphorylation: KRGRKPGsVVAAAAA | process: neural plasticity | PMID 37871205
- T308 phosphorylation: LPIKKRKtRETVSIE | function: molecular association, regulation; activity, inhibited | process: neural plasticity; transcription, induced | protein binding: N-CoR1 (disrupted) | other binding: DNA (induced) | PMID 23770587; 37871205
- S421 phosphorylation: EKMPRGGsLESDGCP | function: molecular association, regulation; intracellular localization | process: neural plasticity; chromatin organization, altered; transcription, induced; cytoskeletal reorganization; transcription, inhibited | other binding: DNA (disrupted) | PMID 21765426; 21982370; 33551790; 34183865; 37871205
- S424 phosphorylation: PRGGSLEsDGCPKEP | function: molecular association, regulation | process: transcription, inhibited | other binding: DNA (disrupted) | PMID 21765426
